EC 3.6.5.3: protein-synthesizing GTPase (BRENDA) (part 4 of 6)
Reaction: GTP + H2O = GDP + phosphate

Lamberti, A.; Martucci, N.M.; Ruggiero, I.; Arcari, P.; Masullo, M. Interaction between the antibiotic tetracycline and the elongation factor 1alpha from the archaeon Sulfolobus solfataricus (2011), Chem. Biol. Drug Des., 78, 260-268.
Organisms: Saccharolobus solfataricus
Substrates and products: GTP + H2O -> GDP + phosphate
Inhibitors (-): tetracycline (mixed inhibition. The inhibition level depends on the antibiotic concentration, even though a complete inhibition is not reached even in the presence of 0.120 mM antibiotic, a concentration corresponding to about 200fold molar excess over the elongation factor)
KM: 0.0025 mM for GTP (pH 7.8, 60°C)
kcat: 0.5 s-1 for GTP (pH 7.8, 60°C)
pH optimum: 7.8 (assay at)
Temperature optimum: 60 °C (assay at)
Names used: elongation factor 1alpha; SsEF-1alpha

Masullo, M.; Raimo, G.; Parente, A.; Gambacorta, A.; De Rosa, M.; Bocchini, V. Properties of the elongation factor 1 alpha in the thermoacidophilic archaebacterium Sulfolobus solfataricus (1991), Eur. J. Biochem., 199, 529-537.
Organisms: Saccharolobus solfataricus, Saccharolobus solfataricus MT-4 / DSM 5833
Subunits: monomer (1 * 49000, SDS-PAGE) [Saccharolobus solfataricus]
Molecular weight: 49000 Da (gel filtration) [Saccharolobus solfataricus]
Temperature optimum: the rate of nucleotide binding to aEF-1 a increased with temperature, reaching a maximum at 95°C [Saccharolobus solfataricus]
pI: 9.1 (isoelectric focusing, pH-gradient 3-10) [Saccharolobus solfataricus]
Thermal stability: after a 6 h treatment at 80°C and 87°C, the residual activity is 80% and 54%, respectively; at 95°C the [3H]GDP-binding activity became one half of the initial activity after about 30 min. After 80 days at 25°C, a crude aEF-la preparation retained 50% of the maximum nucleotide-binding capacity [Saccharolobus solfataricus]
Storage: -20°C, stable for several months [Saccharolobus solfataricus]
Names used: aEF-1alpha [Saccharolobus solfataricus]; elongation factor 1 alpha [Saccharolobus solfataricus]

Martucci, N.M.; Lamberti, A.; Vitagliano, L.; Cantiello, P.; Ruggiero, I.; Arcari, P.; Masullo, M. The magic spot ppGpp influences in vitro the molecular and functional properties of the elongation factor 1alpha from the archaeon Sulfolobus solfataricus (2012), Extremophiles, 16, 743-749.
Organisms: Saccharolobus solfataricus
Natural substrates and products: GTP + H2O -> GDP + phosphate
Metals and ions: NaCl (GTPase activity is measured in the presence of 3.6 M NaCl)
Inhibitors (-): guanosine 5'-tetraphosphate (competitive inhibition of intrinsic GTPase, inhibition of archaeal protein synthesis in vitro, even though the concentration required to get inhibition is higher than that required for the eubacterial and eukaryal systems)
Temperature optimum: 75 °C (assay at)
Thermal stability: 96 °C (binding of guanosine 5'-tetraphosphate to SsEF-1alpha renders the elongation factor more resistant to heat treatment. The denaturation profile of the elongation factor in the presence of guanosine tetraphosphate is shifted towards higher temperatures with a denaturation midpoint (96.4°C) about 2°C higher with respect to that observed for the elongation factor bound to GDP)
Names used: elongation factor 1alpha; SsEF-1alpha

Blombach, F.; Launay, H.; Zorraquino, V.; Swarts, D.C.; Cabrita, L.D.; Benelli, D.; Christodoulou, J.; Londei, P.; van der Oost, J. An HflX-type GTPase from Sulfolobus solfataricus binds to the 50S ribosomal subunit in all nucleotide-bound states (2011), J. Bacteriol., 193, 2861-2867.
Organisms: Saccharolobus solfataricus, Saccharolobus solfataricus P2
Protein: hflX (Q980M3) [Saccharolobus solfataricus, Saccharolobus solfataricus P2]
Substrates and products: GTP + H2O -> GDP + phosphate (ATP hydrolysis is insignificant compared to the levels of GTP hydrolysis) [Saccharolobus solfataricus, Saccharolobus solfataricus P2]
KM: 0.0053 mM for GTP (pH 7.4, 50°C, in absence of ribosomes) [Saccharolobus solfataricus]
kcat: 0.00092 s-1 for GTP (pH 7.4, 50°C, in absence of ribosomes) [Saccharolobus solfataricus]
kcat/KM: 0.17 mM-1 s-1 for GTP (pH 7.4, 50°C, in absence of ribosomes) [Saccharolobus solfataricus]
Subunits: the enzyme binds to the 50S ribosomal subunit [Saccharolobus solfataricus]
pH optimum: 7.4 (assay at) [Saccharolobus solfataricus]
Temperature optimum: 50 °C (assay at) [Saccharolobus solfataricus]
Cloning: expression in Escherichia coli [Saccharolobus solfataricus]
Names used: HflX GTPase [Saccharolobus solfataricus]; SSO0269 (locus name) [Saccharolobus solfataricus]; SsoHflX [Saccharolobus solfataricus]

Huang, B.; Wu, H.; Hao, N.; Blombach, F.; van der Oost, J.; Li, X.; Zhang, X.C.; Rao, Z. Functional study on GTP hydrolysis by the GTP-binding protein from Sulfolobus solfataricus, a member of the HflX family (2010), J. Biochem., 148, 103-113.
Organisms: Saccharolobus solfataricus, Saccharolobus solfataricus P2
Protein: hflX (Q980M3) [Saccharolobus solfataricus, Saccharolobus solfataricus P2]
Substrates and products: GTP + H2O -> GDP + phosphate [Saccharolobus solfataricus, Saccharolobus solfataricus P2]
Metals and ions: Mg2+ (requires Mg2+ for its full GTPase catalytic activity) [Saccharolobus solfataricus]
KM: 0.0053 mM for GTP (pH 7.5, 50°C, wild-type enzyme) [Saccharolobus solfataricus]; 0.011 mM for GTP (pH 7.5, 50°C, mutant enzyme F236P) [Saccharolobus solfataricus]
kcat: 0.0004 s-1 for GTP (pH 7.5, 50°C, wild-type enzyme) [Saccharolobus solfataricus]; 0.00053 s-1 for GTP (pH 7.5, 50°C, mutant enzyme F236P) [Saccharolobus solfataricus]
kcat/KM: 0.048 mM-1 s-1 for GTP (pH 7.5, 50°C, mutant enzyme F236P) [Saccharolobus solfataricus]; 0.076 mM-1 s-1 for GTP (pH 7.5, 50°C, wild-type enzyme) [Saccharolobus solfataricus]
Variants: F236P (kcat/Km is 63% compared to wild-type value) [Saccharolobus solfataricus]; G235P (complete loss of GTP hydrolyzing activity) [Saccharolobus solfataricus]; G235S (partial loss of GTP hydrolyzing activity) [Saccharolobus solfataricus]; N189P (complete loss of GTP hydrolyzing activity) [Saccharolobus solfataricus]; T193N (complete loss of GTP hydrolyzing activity) [Saccharolobus solfataricus]; T213V (kcat is 45% compared to the wild-type value) [Saccharolobus solfataricus]
pH optimum: 7.5 (assay at) [Saccharolobus solfataricus]
Temperature optimum: 50 °C (assay at) [Saccharolobus solfataricus]
Crystal structure: crystals of wild-type enzyme/GDP comple and mutant enzymes G235P and G235S are grown using hanging drop method at 16°C [Saccharolobus solfataricus]
Names used: SsGBP [Saccharolobus solfataricus]; SSO0269 (locus name) [Saccharolobus solfataricus]

Maone, E.; Di Stefano, M.; Berardi, A.; Benelli, D.; Marzi, S.; La Teana, A.; Londei, P. Functional analysis of the translation factor aIF2/5B in the thermophilic archaeon Sulfolobus solfataricus (2007), Mol. Microbiol., 65, 700-713.
Organisms: Saccharolobus solfataricus
Natural substrates and products: GTP + H2O -> GDP + phosphate (ribosome-dependent GTPase strongly stimulates the binding of initiator tRNA to the ribosomes even in the absence of other factors)
Substrates and products: GTP + H2O -> GDP + phosphate (aIF2/5B enhances the translation of both leadered and leaderless mRNAs when expressed in a cell-free protein-synthesizing system)
Subunits: x * 70000, His-tagged protein, SDS-PAGE
Molecular weight: 70000 Da (x * 70000, His-tagged protein, SDS-PAGE)
Cloning: expression in Escherichia coli
Names used: ribosome-dependent GTPase; translation factor aIF2/5B

Schmitt, E.; Panvert, M.; Lazennec-Schurdevin, C.; Coureux, P.D.; Perez, J.; Thompson, A.; Mechulam, Y. Structure of the ternary initiation complex aIF2-GDPNP-methionylated initiator tRNA (2012), Nat. Struct. Mol. Biol., 19, 450-454.
Organisms: Saccharolobus solfataricus, Saccharolobus solfataricus P2
Protein: eif2b (Q97W59), eif2g (Q980A5), eif2a (Q97Z79) (Q97Z79: translation initiation factor 2 subunit alpha, Q97W59: translation initiation factor 2 subunit beta, Q980A5: translation initiation factor 2 subunit gamma) [Saccharolobus solfataricus, Saccharolobus solfataricus P2]
Crystal structure: 5 A resolution crystal structure of the ternary complex formed by archaeal aIF2 from Sulfolobus solfataricus, the GTP analog GDPNP and methionylated initiator tRNA [Saccharolobus solfataricus]
Names used: SSO0412 (locus name, gamma-subunit) [Saccharolobus solfataricus]; SSO1050 (locus name, alpha-subunit) [Saccharolobus solfataricus]; SSO2381 (locus name, beta-subunit) [Saccharolobus solfataricus]

Wu, H.; Sun, L.; Blombach, F.; Brouns, S.J.; Snijders, A.P.; Lorenzen, K.; van den Heuvel, R.H.; Heck, A.J.; Fu, S.; Li, X.; Zhang, X.C.; Rao, Z.; van der Oost, J. Structure of the ribosome associating GTPase HflX. (2010), Proteins, 78, 705-713.
Organisms: Saccharolobus solfataricus, Saccharolobus solfataricus P2
Protein: hflX (Q980M3) [Saccharolobus solfataricus, Saccharolobus solfataricus P2]
Substrates and products: GTP + H2O -> GDP + phosphate (slow GTPase with relatively low affinity for GTP) [Saccharolobus solfataricus, Saccharolobus solfataricus P2]
KM: 0.0129 mM for GTP (pH 7.8, 50°C, N-terminal deletion mutant) [Saccharolobus solfataricus]; 0.0141 mM for GTP (pH 7.8, 50°C, full-length enzyme) [Saccharolobus solfataricus]
kcat: 0.00105 s-1 for GTP (pH 7.8, 50°C, full-length enzyme) [Saccharolobus solfataricus]; 0.026 s-1 for GTP (pH 7.8, 50°C, N-terminal deletion mutant) [Saccharolobus solfataricus]
Variants: the N-terminal deletion mutant displays a similar Km value as the wild-type enzyme whereas the substrate kcat is 24fold increased [Saccharolobus solfataricus]
Crystal structure: crystal structure of HflX from Sulfolobus solfataricus solved to 2.0 A resolution in apo- and GDP-bound forms [Saccharolobus solfataricus]
Names used: GTPase HflX [Saccharolobus solfataricus]; SSO0269 (locus name) [Saccharolobus solfataricus]

Simonetti, A.; Marzi, S.; Fabbretti, A.; Hazemann, I.; Jenner, L.; Urzhumtsev, A.; Gualerzi, C.O.; Klaholz, B.P. Structure of the protein core of translation initiation factor 2 in apo, GTP-bound and GDP-bound forms (2013), Acta Crystallogr. Sect. D, 69, 925-933.
Organisms: Thermus thermophilus, Thermus thermophilus HB8 / ATCC 27634 / DSM 579
Protein: infB (P48515) [Thermus thermophilus, Thermus thermophilus HB8 / ATCC 27634 / DSM 579]
Reaction and mechanism: GTP + H2O = GDP + phosphate (conformational changes of the protein upon nucleotide binding, in particular in the P-loop region, which extend to the functionally relevant switch II region. The latter carries a catalytically important and conserved histidine residue which is observed in different conformations in the GTP and GDP complexes. Activation of GTP hydrolysis may occur by a conformational repositioning of the histidine residue) [Thermus thermophilus]
Natural substrates and products: GTP + H2O -> GDP + phosphate [Thermus thermophilus, Thermus thermophilus HB8 / ATCC 27634 / DSM 579]
Substrates and products: GTP + H2O -> GDP + phosphate (molecular recognition in the GTP-binding site, overview) [Thermus thermophilus, Thermus thermophilus HB8 / ATCC 27634 / DSM 579]
Metals and ions: Mg2+ (required, binding tructure analysis) [Thermus thermophilus]
Function: conformational changes of enzyme IF2 upon nucleotide binding control switches I and II in the G domain, modeling, overview [Thermus thermophilus]; physiological function (the translation initiation factor 2 (IF2) is involved in the early steps of bacterial protein synthesis. It promotes the stabilization of the initiator tRNA on the 30S initiation complex and triggers GTP hydrolysis upon ribosomal subunit joining) [Thermus thermophilus]
Subunits: trimer [Thermus thermophilus]
pH optimum: 7.5 (assay at) [Thermus thermophilus]
Crystal structure: purified recombinant apoenzyme protein core and enzyme in complex with GTP or GDP, sitting-drop vapour diffusion method, mixing of protein in 20 mM HEPES, pH 7.5, 50 mM KCl, 20 mM MgCl2, 1 mM DTT, with 2.5% glycerol and with reservoir solution containing 20% PEG 3350 and 0.2 M ammonium nitrate, to a final volume of 0.008 ml, 21°C, 1-3 weeks, X-ray diffraction structure determination and analysis [Thermus thermophilus]
Cloning: recombinant expression of nontagged wild-type full-length enzyme in Escherichia coli strain BL21(DE3) and of selenomethionine-labelled enzyme in Escherichia coli strain B834 (DE3) [Thermus thermophilus]
Purification: recombinant wild-type and selenomethionine-labelled enzymes from Escherichia coli by hydrophobic interaction chromatography [Thermus thermophilus]
Names used: IF2 [Thermus thermophilus]; translation initiation factor 2 [Thermus thermophilus]

Holtkamp, W.; Wintermeyer, W.; Rodnina, M.V. Synchronous tRNA movements during translocation on the ribosome are orchestrated by elongation factor G and GTP hydrolysis (2014), Bioessays, 36, 908-918.
Organisms: Escherichia coli, Thermus thermophilus
Reaction and mechanism: GTP + H2O = GDP + phosphate (reaction mechanism, overview) [Thermus thermophilus, Escherichia coli]
Natural substrates and products: GTP + H2O -> GDP + phosphate [Thermus thermophilus, Escherichia coli]; EF-G binding, without GTP hydrolysis, promotes slow and possibly incomplete translocation [Escherichia coli]
Inhibitors (-): Fusidic acid [Escherichia coli, Thermus thermophilus]; in free enzyme EF-G, crucial sensors of switch I and II regions are disordered and become ordered in the complex with a nonhydrolyzable GTP analogue, GDPCP, on the ribosome. This causes a reorientation of EF-G such that the tip of domain IV moves and the CHI state ofthe ribosome is stabilized [Escherichia coli]
Function: overall scheme of translocation: in the pre-translocation state, deacylated tRNA is bound in the P site and peptidy-tRNAl in the A site, both bound to their cognate codons in the mRNA. Following the binding of EF-G-GTP to the pretranslocation complex, translocation takes place. In the post-translocation state, peptidyl-tRNA has moved to the P site, whereas deacylated tRNA has dissociated, as have inorganic phosphate and EF-G-GDP. A histidine residue in the switch II region, His84 in Thermus thermophilus EF-G, plays an essential role in the reaction, structure-function relationships, overview [Thermus thermophilus]; overall scheme of translocation: in the pre-translocation state, deacylated tRNA is bound in the P site and peptidy-tRNAl in the A site, both bound to their cognate codons in the mRNA. Following the binding of EF-G-GTP to the pretranslocation complex, translocation takes place. In the post-translocation state, peptidyl-tRNA has moved to the P site, whereas deacylated tRNA has dissociated, as have inorganic phosphate and EF-G-GDP. A histidine residue in the switch II region, His91 in Escherichia coli EF-G, plays an essential role in the reaction, structure-function relationships, overview [Escherichia coli]; physiological function (synchronous tRNA movements during translocation on the ribosome are orchestrated by elongation factor G and GTP hydrolysis) [Thermus thermophilus, Escherichia coli]
Variants: H91A (a GTPase-defective EF-G mutant) [Escherichia coli]
Names used: EF-G [Escherichia coli]; EF-Tu [Thermus thermophilus]; elongation factor G [Thermus thermophilus, Escherichia coli]

Balakrishnan, R.; Oman, K.; Shoji, S.; Bundschuh, R.; Fredrick, K. The conserved GTPase LepA contributes mainly to translation initiation in Escherichia coli (2014), Nucleic Acids Res., 42, 13370-13383.
Organisms: Escherichia coli, Escherichia coli BW25113
Protein: gene lepA [Escherichia coli, Escherichia coli BW25113]
Natural substrates and products: GTP + H2O -> GDP + phosphate [Escherichia coli, Escherichia coli BW25113]
Function: evolution (LepA is a paralogue of elongation factor G found in all bacteria) [Escherichia coli]; malfunction (in strains DEltadksA, DELTAmolR1, DELTArsgA, DELTAtatB, DELTAtonB, DELTAtolR, DELTAubiF, DELTAubiG or DELTAubiH the deletion of lepA confers a synthetic growth phenotype. The strains are compromised for gene regulation, ribosome assembly, transport and/or respiration. Loss of LepA alters the average ribosome density for hundreds of mRNA coding regions in the cell, substantially reducing average ribosome density in many cases, but only subtle and codon-specific changes in ribosome distribution along mRNA are seen. Global perturbation of gene expression in the DELTAlepA mutant likely explains most of its phenotypes. LepA variants lacking the active-site histidine or unique C-terminal domain fail to complement the synthetic phenotypes) [Escherichia coli]; histidine 81 is critical for GTPase activity, both the C-terminal domain and the GTPase activity of LepA are critical for its function in vivo [Escherichia coli]; physiological function (LepA contributes mainly to the initiation phase of translation. The effect of LepA on average ribosome density is related to the sequence of the Shine-Dalgarno region. But the enzyme does not generally influence polypeptide chain elongation rate) [Escherichia coli]
Source tissue: growth rates of wild-type and mutant strains, overview [Escherichia coli]
Variants: H81A (site-directed mutagenesis, impaired enzyme mutant) [Escherichia coli]
Names used: LepA [Escherichia coli]

Eiler, D.; Lin, J.; Simonetti, A.; Klaholz, B.P.; Steitz, T.A. Initiation factor 2 crystal structure reveals a different domain organization from eukaryotic initiation factor 5B and mechanism among translational GTPases (2013), Proc. Natl. Acad. Sci. USA, 110, 15662-15667.
Organisms: Thermus thermophilus, Thermus thermophilus HB8 / ATCC 27634 / DSM 579
Protein: infB (P48515) [Thermus thermophilus, Thermus thermophilus HB8 / ATCC 27634 / DSM 579]
Natural substrates and products: GTP + H2O -> GDP + phosphate [Thermus thermophilus, Thermus thermophilus HB8 / ATCC 27634 / DSM 579]
Substrates and products: GTP + H2O -> GDP + phosphate (product: GDP binding structure analysis) [Thermus thermophilus, Thermus thermophilus HB8 / ATCC 27634 / DSM 579]
Cofactors: enzyme IF2 does not have an identified nucleotide exchange factor [Thermus thermophilus]
Metals and ions: Mg2+ (required) [Thermus thermophilus]
Function: evolution (unlike all other translational GTPases, the enzyme does not have an effecter domain that stably contacts the switch II region of the GTPase domain. The domain organization of enzyme IF2 is inconsistent with the articulated lever mechanism of communication between the GTPase and initiator tRNA binding domains that is proposed for the eukaryotic initiation factor 5B, eIF5B. The catalytic mechanism of enzyme IF2 appears to be unique among the translational GTPases of prokaryotes. Because the interaction of enzyme IF2 and initiator tRNA is strongest in the presence of the 30S ribosomal subunit, it is not GDP or GTP but the 30S ribosomal subunit that facilitates IF2 to interact with the initiator tRNA) [Thermus thermophilus]; comparison of crystal structures of prokaryotic initiation factor 2, IF2, from Thermus thermophilus with eukaryotic initiation factor 5B, eIF5B from Methanobacterium thermoautotrophicum, structure homology modeling, overview. The structures are significantly different. Enzyme IF2 is not a classical GTPase and acts more as a conformational switch, although IF2 is not a conformational switch like EF-G and RF3 are proposed to be. Enzyme IF2 functions better with GTP but does not require it, and IF2 does not have an identified nucleotide exchange factor. Comparison of switch II regions of translational GTPases [Thermus thermophilus]; physiological function (the enzyme, initiation factor 2, is a GTPase that positions the initiator tRNA on the 30S ribosomal initiation complex and stimulates its assembly to the 50S ribosomal subunit to make the 70S ribosome) [Thermus thermophilus]
Subunits: three-dimensional structure organization of the enzyme, overview [Thermus thermophilus]
Crystal structure: purified recombinant apo-enzyme IF2 and its complex with GDP, vapor diffusion, mixing of 25 mg/ml protein in 30 mM HEPES-KOH, pH 7.5, 10 mM MgCl2, 30 mM NH4Cl, 1 mM EDTA NaOH, and 1 mM 2-mercaptoethanol in a 4:1 ratio with a well solution contaning 0.1 M calcium acetate, 0.04 M Na-cacodylate, pH 5.4, 8% w/v PEG 8000, 10-30 mM glycl-glycine, and 10-30 mM taurine, 2 weeks, X-ray diffraction structure determination and analysis aat 3.09 A resolution [Thermus thermophilus]
Cloning: recombinant expression in Escherichia coli strain BL21(DE3) [Thermus thermophilus]
Purification: recombinant enzyme from Escherichia coli by heat treatment at 65°C for 20 min, ultracentrifugation, hydrophobic interaction chromatography, gel filtration, and ultrafiltration [Thermus thermophilus]
Names used: IF2 [Thermus thermophilus]; initiation factor 2 [Thermus thermophilus]

Simonson, T.; Satpati, P. Nucleotide recognition by the initiation factor aIF5B: free energy simulations of a neoclassical GTPase (2012), Proteins, 80, 2742-2757.
Organisms: Methanothermobacter thermautotrophicus
Reaction and mechanism: GTP + H2O = GDP + phosphate (catalytic mechanism, structure-function relationship, overview)
Natural substrates and products: GTP + H2O -> GDP + phosphate
Substrates and products: GTP + H2O -> GDP + phosphate (two models of the reaction mechanism using the crystal structure: I. Glu81 becomes protonated upon GTP binding, with preference to bind GDP apparently contradicting its assignment as ON, or II. Glu81 protonation/deprotonation defines the ON/OFF states. Protonated Glu81, is ON, whereas X-ray(GTP):GDP is OFF. The model postulates that distant conformational changes such as domain IV rotation are uncoupled from GTP/GDP exchange and do not affect the relative GTP/GDP binding affinities. Glu81-GTP interaction helps to hold switch 2 in place, if Glu81 is deprotonated, it and nearby residues move away from their crystal positions); GTP/GDP binding analysis using molecular dynamics and a continuum electrostatic free energy method
Metals and ions: Mg2+ (required)
KM: thermodynamics of nucleotide binding
Function: physiological function (the GTPase aIF5B is a universally conserved initiation factor that assists ribosome assembly)
Crystal structure: crystal structure analysis of enzyme complexed with the GTP analogue GDPNP and with GDP at 2.0 A resolution , PDB IDs 1G7T and 1G7S, enzyme in complex with GTP/Mg2+, modeling and molecular dynamics simulations
Names used: aIF5B; GTPase aIF5B; initiation factor aIF5B

De Laurentiis, E.I.; Wieden, H.J. Identification of two structural elements important for ribosome-dependent GTPase activity of elongation factor 4 (EF4/LepA) (2015), Sci. Rep., 5, 8573.
Organisms: Escherichia coli
Protein: lepA (P60785) (gene lepA)
Natural substrates and products: GTP + H2O -> GDP + phosphate
Substrates and products: enzyme-ribosome binding analysis, overview. Binding of wild-type EF4 and mutant variants to the ribosome in the presence of guanine nucleotides, kinetics and affinities
Metals and ions: Mg2+ (required)
Activators (+): 50S ribosome (stimulates the enzyme); 70S ribosome (required, stimulates the enzyme); the 30S ribosome does not stimulate the enzyme
Inhibitors (-): Thiostrepton (inhibits the stimulation of the enzyme's GTPase activity by the 70S ribosome)
KM: Michaelis-Menten kinetics of GTP hydrolysis, stopped flow measurements, kinetic analysis of wild-type and mutant enzymes, overview; 0.00032 mM for GTP (recombinant wild-type enzyme in presence of 70S ribosome, pH 7.5, 37°C); 0.27 mM for GTP (recombinant wild-type enzyme in absence of 70S ribosome, pH 7.5, 37°C)
kcat: 0.003 s-1 for GTP (recombinant wild-type enzyme in absence of 70S ribosome, pH 7.5, 37°C); 2.3 s-1 for GTP (recombinant wild-type enzyme in presence of 70S ribosome, pH 7.5, 37°C)
kcat/KM: 0.007 mM-1 s-1 for GTP (recombinant wild-type enzyme in presence of 70S ribosome, pH 7.5, 37°C); 0.011 mM-1 s-1 for GTP (recombinant wild-type enzyme in absence of 70S ribosome, pH 7.5, 37°C)
Function: malfunction (successive removal of the C-terminus impairs ribosome-dependent multiple turnover GTPase activity of enzyme EF4); the last 44 C-terminal amino acids of elongation factor 4 form a subdomain within the C-terminal domain that is important for GTP-dependent function on the ribosome. Efficient nucleotide hydrolysis by the enzyme on the ribosome depends on its conserved residue His 81, which is essential for catalysis in EF4
Variants: H81A (site-directed mutagenesis); generation of C-terminal domain truncation mutants of the enzyme, truncation of the C-terminal domain does not abolish ribosome binding, the mutant enzyme is stabilized on the ribosome when the C-terminal domain is removed. Binding of wild-type EF4 and mutant variants to the ribosome in the presence of guanine nucleotides, kinetics and affinities
pH optimum: 7.5 (assay at)
Temperature optimum: 37 °C (assay at)
Cloning: gene lepA, recombinant overexpression of His-tagged wild-type and mutant enzymes in Escherichia coli strain BL21(DE3)
Purification: recombinant His-tagged wild-type and mutant enzymes from Escherichia coli strain BL21(DE3) by nickel affinity chhrmatography and gel filtration
Names used: EF4; elongation factor 4; LepA; ribosome-dependent GTPase

Bocchini, V.; Adinolfi, B.S.; Arcari, P.; Arcucci, A.; Dello Russo, A.; De Vendittis, E.; Ianniciello, G.; Masullo, M.; Raimo, G. Protein engineering on enzymes of the peptide elongation cycle in Sulfolobus solfataricus (1998), Biochimie, 80, 895-898.
Organisms: Saccharolobus solfataricus
Protein: fusA (P30925), tuf (P35021), ef1b (Q64214)
Natural substrates and products: GTP + H2O -> GDP + phosphate
Activators (+): NaCl
Variants: A26G (the mutant of isoform EF-2 shows increased wild type activity); Y54H (the mutant of isoform EF-1beta shows wild type activity)
Subunits: monomer (1 * 49000, isoform EF-1alpha, calculated from amino acid sequence)
Molecular weight: 49000 Da
Temperature optimum: 95 °C
pI: 9.1 (isoform EF-1alpha, calculated from amino acid sequence)
Thermal stability: 87 °C (the enzyme isoform EF-1alpha retains 54% activity after 6 h at 87°C); 105 °C (the enzyme isoform EF-1beta retains 50% activity after 30 min at 105°C)
Cloning: expressed in Escherichia coli
Names used: EF-1alpha; EF-1beta; EF-2; elongation factor-1alpha; elongation factor-1beta; elongation factor-2

Lin, K.Y.; Nag, N.; Pestova, T.V.; Marintchev, A. Human eIF5 and eIF1A compete for binding to eIF5B (2018), Biochemistry, 57, 5910-5920 .
Organisms: Homo sapiens
Protein: EIF5B (O60841), EIF2S1 (P05198), EIF2S2 (P20042), EIF2S3 (P41091) (EIF2S1 (P05198), EIF2S2 (P20042), EIF2S3 (P41091): subunits EIF2S1, EIF2S2 and EIF2S3 or eIF-2-alpha, eIF-2-beta, and eIF-2-gamma, respectively)
Natural substrates and products: GTP + H2O -> GDP + phosphate
Metals and ions: Mg2+ (required)
Activators (+): eIF1A (GTPase-activating protein (GAP) for eIF2, the interaction is mediated by an eIF5B-binding motif located at the C-terminus of eIF1A. The C-terminal tail of eIF1A is located in the ribosomal P-site and counteracts the transition from open to closed complex. EIF5 competes with eIF1A for binding to eIF5B); eIF5 (eIF5 is the GTPase-activating protein (GAP) of eIF2, eIF5 promotes GTP hydrolysis by eIF2, followed by phosphate release. EIF2-GDP has lower affinity for Met-tRNAi than eIF2-GTP, and is released together with its GAP, eIF5); eIF5 (human eIF5, the GTPase-activating protein (GAP) for eIF2, also binds to eIF5B, with affinity that is about two orders of magnitude higher than that of eIF1A. The interaction is mediated by an eIF5B-binding motif located at the C-terminus of eIF5, similar to that of eIF1A and the two proteins compete for binding to eIF5B. NMR structure analysis of the binding interface between eIF5-CT39 and eIF5B-D4, structure of the human eIF5B-D4-eIF5-C-terminal tail (CTT) complex, overview); evolutionary conservation of the eIF5B-binding motif in eIF1A and eIF5
Function: metabolism (in human, eIF5B displacing eIF2 from Met-tRNAi upon subunit joining may be coupled to eIF1A displacing eIF5 from eIF5B, allowing the eIF5:eIF2-GDP complex to leave the ribosome); human eIF5 competes with eIF1A for binding and has about 100fold higher affinity for eIF5B; physiological function (eukaryotic translation initiation is a multistep process requiring a number of eukaryotic translation initiation factors (eIFs). Two GTPases play key roles in the process. EIF2 brings the initiator Met-tRNAi to the preinitiation complex (PIC). Upon start codon selection and GTP hydrolysis promoted by the GTPase-activating protein (GAP) eIF5, eIF2-GDP is displaced from Met-tRNAi by eIF5B-GTP and is released in complex with eIF5. EIF5B promotes ribosomal subunit joining, with the help of eIF1A. Upon subunit joining, eIF5B hydrolyzes GTP and is released together with eIF1A. EIF5 promotes GTP hydrolysis by eIF2, followed by phosphate release. eIF2-GDP has lower affinity for Met-tRNAi than eIF2-GTP, and is released together with its GAP, eIF5. Possible mechanism for coordination between the two steps in translation initiation controlled by GTPases: start codon selection and ribosomal subunit joining, overview); physiological function (eukaryotic translation initiation is a multistep process requiring a number of eukaryotic translation initiation factors (eIFs). Two GTPases play key roles in the process. EIF2 brings the initiator Met-tRNAi to the preinitiation complex (PIC). Upon start codon selection and GTP hydrolysis promoted by the GTPase-activating protein (GAP) eIF5, eIF2-GDP is displaced from Met-tRNAi by eIF5B-GTP and is released in complex with eIF5. EIF5B promotes ribosomal subunit joining, with the help of eIF1A. Upon subunit joining, eIF5B hydrolyzes GTP and is released together with eIF1A. Possible mechanism for coordination between the two steps in translation initiation controlled by GTPases: start codon selection and ribosomal subunit joining, overview)
Localisation: ribosome
Cloning: recombinant expression of wild-type eIF5B and truncated mutants eIF5B587-1220 (GH-DELTAeIF5B), eIF5B951-1220 comprising domains 3 and 4 (GH-eIF5B-D34), and eIF5B1076-1220 comprising domain 4 (GH-eIF5B-D4), all with an N-terminal GB1 tag, His6-tag, and a TEV protease cleavage site (GH-tag)
Purification: recombinant GB1-His6-tagged wild-type eIF5B and truncated mutants eIF5B587-1220 (GH-DELTAeIF5B), eIF5B951-1220 comprising domains 3 and 4 (GH-eIF5B-D34), and eIF5B1076-1220 comprising domain 4 (GH-eIF5B-D4) by nickel affinity chromatography, tag cleavage by TEV protease, and anion exchange chromatography to remove the GB1 tag
Names used: eIF2; eIF5B; eukaryotic translation initiation factor 2; eukaryotic translation initiation factor 5B

Luviano, A.; Cruz-Castaneda, R.; Sanchez-Puig, N.; Garcia-Hernandez, E. Cooperative energetic effects elicited by the yeast Shwachman-Diamond syndrome protein (Sdo1) and guanine nucleotides modulate the complex conformational landscape of the elongation factor-like 1 (Efl1) GTPase (2019), Biophys. Chem., 247, 13-24 .
Organisms: Homo sapiens, Saccharomyces cerevisiae, Saccharomyces cerevisiae ATCC 204508
Protein: EFL1 (Q7Z2Z2) [Homo sapiens]; RIA1 (P53893) [Saccharomyces cerevisiae, Saccharomyces cerevisiae ATCC 204508]
Natural substrates and products: GTP + H2O -> GDP + phosphate [Saccharomyces cerevisiae, Saccharomyces cerevisiae ATCC 204508]
Metals and ions: Mg2+ (required) [Saccharomyces cerevisiae]
KM: isothermal titration calorimetry and kinetics at 20°C, binding energetics of Efl1 to guanine nucleotides, overview [Saccharomyces cerevisiae]
Function: calorimetric energetic basis describing the recognition of Efl1 to GT(D)P, Sdo1 and their intercommunication in solution, overview. The structure based analysis of the binding signatures indicates that Efl1 has a large structural flexibility [Saccharomyces cerevisiae]; physiological function (one of the final maturation steps of the large ribosomal subunit requires the joint action of the elongation factor-like 1 (EFL1) GTPase and the Shwachman-Diamond syndrome protein (SBDS) to release the eukaryotic translation initiation factor 6 (eIF6) and allow the assembly of mature ribosomes. EFL1 function is driven by conformational changes) [Homo sapiens]; physiological function (one of the final maturation steps of the large ribosomal subunit requires the joint action of the elongation factor-like 1 (Efl1) GTPase and the Shwachman-Diamond syndrome protein (SDO1, UniProt ID Q07953) to release the eukaryotic translation initiation factor 6 (Tif6) and allow the assembly of mature ribosomes. EFL1 function is driven by conformational changes) [Saccharomyces cerevisiae]
Localisation: ribosome [Homo sapiens, Saccharomyces cerevisiae]
pH optimum: 8 (assay at) [Saccharomyces cerevisiae]
Temperature optimum: 20 °C (assay at) [Saccharomyces cerevisiae]
Thermal stability: 40 °C (about, melting point, recombinant enzyme) [Saccharomyces cerevisiae]
Cloning: recombinant expression of His-tagged enzyme in Saccharomyces cerevisiae strain BCY123 [Saccharomyces cerevisiae]
Purification: recombinant His-tagged enzyme from Saccharomyces cerevisiae strain BCY123 by nickel affinity chromatography, tag cleavage by TEV protease, and another step of nickel affinity chromatography, followed by gel filtration [Saccharomyces cerevisiae]
Names used: Efl1 [Homo sapiens, Saccharomyces cerevisiae]; Efl1 GTPase [Homo sapiens, Saccharomyces cerevisiae]; elongation factor-like 1 [Homo sapiens, Saccharomyces cerevisiae]; elongation factor-like 1 GTPase [Homo sapiens, Saccharomyces cerevisiae]